MNXR129381: amine N-methyltransferase

Reaction: S-adenosyl-L-homocysteine (MNXM1102167) + H(+) (MNXM1) + 7,8-dichloro-2-methyl-1,2,3,4-tetrahydroisoquinoline (MNXM39038) = (S)-S-adenosyl-L-methionine (MNXM1363766) + 7,8-dichloro-1,2,3,4-tetrahydroisoquinoline (MNXM39037)
Mass and charge balanced.
EC numbers: 2.1.1.49 (amine N-methyltransferase)

The same reaction in each source database:
- SABIO-RK 10037: S-Adenosyl-L-methionine + 7,8-Dichloro-1,2,3,4-tetrahydroisoquinoline = S-Adenosyl-L-homocysteine + N-Methyl-7,8-dichloro-1,2,3,4-tetrahydroisoquinoline
